Dolichyl-diphosphooligosaccharide--protein glycosyltransferase 48 kDa subunit (gene DDOST, UniProt A6QPY0, BMDBP00842)

Organism: Bos taurus
Type: enzyme
General function: Involved in dolichyl-diphosphooligosaccharide-protein g
Specific function: Subunit of the oligosaccharyl transferase (OST) complex that catalyzes the initial transfer of a defined glycan (Glc(3)Man(9)GlcNAc(2) in eukaryotes) from the lipid carrier dolichol-pyrophosphate to an asparagine residue within an Asn-X-Ser/Thr consensus motif in nascent polypeptide chains, the first step in protein N-glycosylation. N-glycosylation occurs cotranslationally and the complex associates with the Sec61 complex at the channel-forming translocon complex that mediates protein translocation across the endoplasmic reticulum (ER). All subunits are required for a maximal enzyme activity (By similarity). Required for the assembly of both SST3A- and SS3B-containing OST complexes (By similarity).

Pathways:
Protein glycosylation; Protein modification

Associated metabolites:
L-Asparagine; Dolichyl diphosphate